# Phosphatidylethanolamine Biosynthesis PE(11M5/13D5) (SMP0030378, PW031260)

Organism: Homo sapiens
Category: Metabolite Pathway / Metabolic

## Description
Phosphatidylethanolamines (PE) are a class of phospholipids that incorporate a phosphoric acid headgroup into a diacylglycerol backbone. They are the second most abundant phospholipid in eukaryotic cell membranes, and contrary to phosphatidylcholine, it is concentrated with phosphatidylserine in the cell membrane's inner leaflet. In Homo sapiens, there exist two phosphatidylethanolamine biosynthesis pathways. In the visualization, all enzymes that are dark green in colour are membrane-localized. The first pathway synthesizes phosphatidylethanolamine from ethanolamine via the Kennedy pathway. First, the cytosol-localized enzyme choline/ethanolamine kinase catalyzes the conversion of choline into phosphocholine. Second, choline-phosphate cytidylyltransferase, localized to the endoplasmic reticulum membrane, catalyzes the conversion of phosphocholine to CDP-choline. Last, choline/ethanolaminephosphotransferase catalyzes phosphatidylcholine biosynthesis from CDP-choline. It requires either magnesium or manganese ions as cofactors. Phosphatidylethanolamine is also synthesized from phosphatidylserine at the mitochondrial inner membrane by phosphatidylserine decarboxylase. Phosphatidylserine, itself, is synthesized using a base-exchange reaction with phosphatidylcholine. This reaction is catalyzed by phosphatidylserine synthase which is located in the endoplasmic reticulum membrane.

## Steps
1. PC(11M5/13D5) + L-Serine => Choline + PS(11M5/13D5); catalyst: Phosphatidylserine synthase 1 (PTDSS1); EC 2.7.8.-
2. PS(11M5/13D5) => PE(11M5/13D5) + Carbon dioxide; catalyst: Phosphatidylserine decarboxylase proenzyme (PISD)
3. Ethanolamine + Adenosine triphosphate => Adenosine diphosphate + Hydrogen Ion + O-Phosphoethanolamine; catalyst: Choline kinase alpha (CHKA); EC 2.7.1.82
4. Cytidine triphosphate + O-Phosphoethanolamine => CDP-Ethanolamine + Pyrophosphate; catalyst: Ethanolamine-phosphate cytidylyltransferase (PCYT2); EC 2.7.7.14
5. CDP-Ethanolamine + DG(11M5/13D5/0:0) => Cytidine monophosphate + PE(11M5/13D5); catalyst: Choline/ethanolaminephosphotransferase 1 (CEPT1)

## Linked pathways
Phosphatidylcholine Biosynthesis via PC(11M5/13D5)

## Proteins
Phosphatidylserine synthase 1 (PTDSS1, P48651); Phosphatidylserine decarboxylase proenzyme (PISD, Q9UG56); Ethanolamine-phosphate cytidylyltransferase (PCYT2, Q99447); Choline/ethanolaminephosphotransferase 1 (CEPT1, Q9Y6K0); Choline kinase alpha (CHKA, P35790)

## Metabolites
Adenosine diphosphate; Adenosine triphosphate; CDP-Ethanolamine; Carbon dioxide; Choline; Cytidine monophosphate; Cytidine triphosphate; DG(11M5/13D5/0:0); Ethanolamine; Hydrogen Ion; L-Serine; O-Phosphoethanolamine; PC(11M5/13D5); PE(11M5/13D5); PS(11M5/13D5); Pyrophosphate

## References
PMID 22791820, PMID 10893425, PMID 19915674, PMID 1618328, PMID 16554811, PMID 15489334, PMID 9083101, PMID 14702039